Regulator: UHRF1
Type: protein
Organism: Homo sapiens
Identifier: Q96T88
Protein name: E3 ubiquitin-protein ligase UHRF1

Targets:
UHRF1 down-regulates the activity of RIF1 by polyubiquitination. PMID 26727879
UHRF1 represses the expression of ABCB1 by transcriptional regulation (indirect). PMID 20037778
UHRF1 down-regulates the activity of LRIF1 by ubiquitination. PMID 26727879